Reaction: beta-D-mannose = H2O
Not balanced or not checked.
Compounds:
- beta-D-mannose (MNXM731842; chebi:28563), C6H12O6, charge 0, SMILES OC[C@H]1O[C@@H](O)[C@@H](O)[C@@H](O)[C@@H]1O
- H2O (WATER; mnx:WATER), H2O, charge 0, SMILES [H]O[H]

The same reaction in each source database:
- ModelSEED: H2O = 1,4-beta-D-Mannooligosaccharide
- ModelSEED: H2O = beta-D-Mannose

Names: 4-beta-D-mannan mannanohydrolase; R08612; (1->2)-(1->3)-alpha-D-mannan mannohydrolase; R05816; mannan exo-1,2-1,6-alpha-mannosidase; mannan endo-1,4-beta-mannosidase
EC numbers: 3.2.1.137 (mannan exo-1,2-1,6-alpha-mannosidase); 3.2.1.78 (mannan endo-1,4-beta-mannosidase)
Source identifiers: ModelSEED rxn14221, ModelSEED rxn35563
MetaNetX MNXR142597
